MNXR148565: alkane,reduced-flavoprotein:oxygen oxidoreductase (RH-hydroxylating)

Reaction: ROH + [Oxidized NADPH---hemoprotein reductase] + H2O = [Reduced NADPH---hemoprotein reductase] + Alkane + O2
Not balanced or not checked.
Compounds:
- ROH (MNXM162349; keggC:C01335), H4O*, charge 0, SMILES [H]O[*]([H])([H])[H]
- [Oxidized NADPH---hemoprotein reductase] (MNXM729103; keggC:C03161)
- H2O (WATER; mnx:WATER), H2O, charge 0, SMILES [H]O[H]
- [Reduced NADPH---hemoprotein reductase] (MNXM728239; keggC:C03024)
- Alkane (MNXM730254; keggC:C01371), H4*, charge 0, SMILES [H][*]([H])([H])[H]
- O2 (MNXM735438; chebi:15379), O2, charge 0, SMILES O=O
EC numbers: 1.14.14.1 (unspecific monooxygenase)

The same reaction in each source database:
- KEGG R04122 (alkane,reduced-flavoprotein:oxygen oxidoreductase (RH-hydroxylating)): [Reduced NADPH---hemoprotein reductase] + Alkane + Oxygen <=> [Oxidized NADPH---hemoprotein reductase] + ROH + H2O
